Reaction: tetrahydrobiopterin:NADP+ oxidoreductase (7,8-dihydrobiopterin-forming)
KEGG reaction R11765

## Equation
Tetrahydrobiopterin + NADP+ <=> 7,8-Dihydrobiopterin + NADPH + H+

## Compounds
* NADPH (C00005, C21H30N7O17P3)
* NADP+ (C00006, C21H29N7O17P3)
* H+ (C00080, H)
* Tetrahydrobiopterin (C00272, C9H15N5O3)
* 7,8-Dihydrobiopterin (C02953, C9H13N5O3)

## Substrate-product pairs
* Tetrahydrobiopterin / 7,8-Dihydrobiopterin (RC03327)

## Pathways
* Folate biosynthesis (map00790)
* Metabolic pathways (map01100)
* Biosynthesis of cofactors (map01240)

## Enzymes
* dihydrofolate reductase (EC 1.5.1.3)
* pteridine reductase (EC 1.5.1.33)

## Orthologs
* dihydrofolate reductase (DHFR, folA, K00287): human DHFR, DHFR2; budding yeast DFR1; E. coli folA
* pteridine reductase (PTR1, K03793)
